BCAA transporters

Organism: Bacillus subtilis 168
Source: SubtiWiki functional category

Parent categories: Cellular processes > Transporters > Transporters/ other > Amino acid transporters

Genes and their functions:
- braB (BSU_29600): uptake of branched-chain amino acids
   product: branched-chain amino acid transporter
   reaction: high affinity uptake of isoleucine and valine [PMID 25645558]
   localization: cell membrane [PMID 39869651]
- brnQ (BSU_26690): uptake of valine and isoleucine
   product: branched-chain amino acid transporter
   reaction: high affinity uptake of isoleucine and valine [PMID 25645558]
